SLM2 (SGD:S000004992)
Organism: Saccharomyces cerevisiae S288C
Type: Gene Ontology causal activity model

Annotated activities:
- SLM2 acts in actin filament bundle assembly [genetic interaction: PMID 15689497]
- SLM2 acts in establishment or maintenance of actin cytoskeleton polarity [physical interaction: PMID 15689497]
- SLM2 acts in TOR signaling [physical interaction: PMID 15689497]
- SLM2 acts in protein localization to plasma membrane (input YPK1) [genetic interaction: PMID 22307609]
- SLM2 acts in endosomal transport [genetic interaction: PMID 21451250]
- SLM2 acts in regulation of cell growth [physical interaction: PMID 15689497]
- SLM2 acts in eisosome assembly [genetic interaction: PMID 21451250]
- SLM2 acts in actin cytoskeleton organization [genetic interaction: PMID 15372071]
- SLM2 has phosphatidylinositol binding [author statement supported by traceable reference: PMID 15372071]
Other statements:
- SLM2 (located in cell periphery) [high throughput direct assay: PMID 26928762]
- SLM2 (located in plasma membrane) [direct assay: PMID 15372071]